NXT1
Type: protein
Organism: Homo sapiens
Identifier: Q9UKK6
Protein name: NTF2-related export protein 1

Targets:
NXT1 is a component of NXF2-NXT1 mRNA nuclear export factor complex (complex). PMID 25628361
NXT1 is a component of NXF3-NXT1 mRNA nuclear export factor complex (complex). PMID 23754955
NXT1 is a component of NXF5-NXT1 mRNA nuclear export factor complex (complex). PMID 23754955